Diseases of hemostasis

Organism: Homo sapiens
Source: Reactome R-HSA-9671793

Parent pathway: Disease
Child pathways:
- Defects of platelet adhesion to exposed collagen
- Defects of Coagulation cascade

Hemostasis is a complex process that leads to the formation of a blood clot at the site of vessel injury. Three phases can be distinguished: primary hemostasis or formation of a platelet plug, secondary hemostasis, or coagulation and fibrinolysis (Kriz N et al. 2009). Defects in hemostasis cause an imbalance between the coagulation and fibrinolytic systems and may lead either to hypercoagulation, which can result in thrombosis, or to hypocoagulation and increased susceptibility to bleeding (also known as hemorrhagic diathesis) (van Herrewegen F et al. 2012a,b; Kumar R & Carcao M 2013). Abnormalities can result from disorders of the platelets (primary hemostasis defect), coagulation factors defects (secondary hemostasis defect), or a combination of both (van Herrewegen F et al. 2012a,b; Kumar R & Carcao M 2013). Coagulation disorders may be inherited or acquired. Further, abnormalities of the coagulation and fibrinolytic systems are coupled to the inflammatory response, which aggravates blood vessel permeability, inflammation, and cell damage in tissues (Sandra Margetic 2012; Kaplan AP & Joseph K 2016).
This Reactome module describes abnormalities of the coagulation cascade (secondary hemostasis) due to defects of coagulation factor proteins such as factor VIII (FVIII), FIX or FXII. The module also describes an abnormal FXII- mediated activation of the pro-inflammatory kallikrein‐kinin system (KKS) that leads to an excessive formation of bradykinin causing increased vascular permeability at the level of the post capillary venule and results in hereditary angioedema (HAE).
PMID: 24237980, 19665673, 21922352, 21800040, 22384519, 31399527, 27273087

Participating genes (sub-pathways included) (23): 12202, 9123, ADAMTS13, ANO6, F10, F11, F2, F5, F8, F9, FGA, FGB, FGG, GGCX, GP1BA, GP1BB, GP5, GP9, PROC, PROS1, TPST1, TPST2, VWF